# LEP-LEPR signaling pathway
KEGG network element N01800, Homo sapiens
Type: Reference

Definition
LEP -> LEPR -> JAK2 -> STAT3/5

Steps
(1) LEP activates LEPR.
(2) LEPR activates JAK2.
(3) JAK2 activates STAT3/5 (STAT3+STAT5A+STAT5B).

Genes
* LEP; leptin (GeneID 3952)
* LEPR; leptin receptor (GeneID 3953)
* JAK2; Janus kinase 2 (GeneID 3717)
* STAT3; signal transducer and activator of transcription 3 (GeneID 6774)
* STAT5A; signal transducer and activator of transcription 5A (GeneID 6776)
* STAT5B; signal transducer and activator of transcription 5B (GeneID 6777)

Network maps
* Hormone/cytokine signaling (nt06325)

Pathways
* Adipocytokine signaling pathway (hsa04920)

References
* Evans MC et al. Multiple Leptin Signalling Pathways in the Control of Metabolism and Fertility: A Means to Different Ends? Int J Mol Sci 22:ijms22179210 (2021) doi:10.3390/ijms22179210
